Ursolic acid (cpd05884) in ModelSEED biochemistry

formula C30H47O3, charge -1, mass 455.0; SMILES C[C@H]1[C@H](C)CC[C@]2(C(=O)[O-])CC[C@]3(C)C(=CC[C@@H]4[C@@]5(C)CC[C@H](O)C(C)(C)[C@@H]5CC[C@]43C)[C@H]12; InChIKey WCGUUGGRBIKTOS-GPOJBZKASA-M

Synonyms: 3beta-hydroxyurs-12-en-28-oic acid; beta-ursolic acid; malol; prunol; ursolate; urson

KEGG C08988; MetaCyc CPD-14496

Formed in:
- O2 + Reduced flavin + ursolic aldehyde <=> H2O + 2 H+ + Ursolic acid + Flavin (rxn44683)
- 3 O2 + alpha-Amyrin + 3 Reduced flavin <=> 4 H2O + 4 H+ + Ursolic acid + 3 Flavin (rxn47183)